Focal adhesion
Bos taurus pathway, WikiPathways WP3197
This pathway was inferred from Homo sapiens pathway WP306 with a 94.0% conversion rate.
Classified as: cell adhesion signaling pathway

Cell-matrix adhesions play essential roles in important biological processes including cell motility, cell proliferation, cell differentiation, regulation of gene expression and cell survival. At the cell-extracellular matrix contact points, specialized structures are formed and termed focal adhesions, where bundles of actin filaments are anchored to transmembrane receptors of the integrin family through a multi-molecular complex of junctional plaque proteins. Some of the constituents of focal adhesions participate in the structural link between membrane receptors and the actin cytoskeleton, while others are signalling molecules, including different protein kinases and phosphatases, their substrates, and various adapter proteins. Integrin signaling is dependent upon the non-receptor tyrosine kinase activities of the FAK and src proteins as well as the adaptor protein functions of FAK, src and Shc to initiate downstream signaling events. These signalling events culminate in reorganization of the actin cytoskeleton; a prerequisite for changes in cell shape and motility, and gene expression. Similar morphological alterations and modulation of gene expression are initiated by the binding of growth factors to their respective receptors, emphasizing the considerable crosstalk between adhesion- and growth factor-mediated signalling.

Source: KEGG http://www.genome.jp/kegg/pathway/hsa/hsa04510.html

How the pathway is wired (the order is not curated; it follows the arrows of the diagram):
1. ECM-receptor interactions (LAMA1, COL1A1, COL11A1, VTN, THBS3, COL4A4, THBS1, THBS4, LAMA2, TNR, RELN, COL5A1, IBSP, SPP1, COL6A2, LAMA5, LAMB1, CHAD, COMP, TNC, LAMC3, LAMC1 (LAMB2), LAMA3, COL4A2, COL1A2, COL5A3, LAMA4, COL2A1, LAMB3, COL5A2, COL4A6, THBS2, COL11A2, LAMC1, FN1, LAMC2, TNN, TNXB, VWF, COL3A1, COL4A1) -> ITGB; ITGA
2. ITGB; ITGA is linked to (FLNA, PXN, ACTN1, TLN1)
3. ITGB; ITGA -> SRC
4. ITGB; ITGA -> PKC
5. ITGB; ITGA -> PTK2
6. ITGB; ITGA is linked to (CAV1, CAV3, CAV2)
7. (FLNA, PXN, ACTN1, TLN1) -> (ACTB, ACTG1) (dashed line)
8. SRC -> ARHGAP5
9. ARHGAP5 -| (RHOB, RHOA)
10. (RHOB, RHOA) -> DIAPH1
11. (RHOB, RHOA) -> (ROCK1, ROCK2)
12. (RHOB, RHOA) -> PIP5K1C
13. DIAPH1 -> Stress Fiber-FA formation; Cell Motility (dashed line)
14. DIAPH1 -> (ACTB, ACTG1) (dashed line)
15. (ROCK1, ROCK2) -> MYL6
16. (ROCK1, ROCK2) -| PPP1R12A
17. MYL6 -> (ACTB, ACTG1)
18. PPP1R12A -| MYL6
19. PIP5K1C -> PIP2
20. PIP2 -> (PARVB, ZYX, VASP, VCL)
21. PIP2 -> (ACTB, ACTG1) (dashed line)
22. (PARVB, ZYX, VASP, VCL) is linked to (ACTB, ACTG1)
23. PKC -> PTK2
24. PTK2 -> FARP2
25. PTK2 <-> SRC
26. PTK2 -> PXN
27. PTK2 -> CAPN1 (dashed line)
28. PTK2 -> BCAR1
29. PTK2 -> (SHC3, SHC1)
30. PTK2 -> GRB2
31. FARP2 -> (RHOB, RHOA)
32. CAPN1 -| TLN1
33. TLN1 is linked to VCL
34. VCL is linked to ACTN1
35. ACTN1 is linked to ZYX
36. BCAR1 -> (CRK, Crk1)
37. (CRK, Crk1) -> DOCK1
38. (CRK, Crk1) -> RAPGEF1
39. DOCK1 -> (RAC1, RAC3, RAC2)
40. (RAC1, RAC3, RAC2) -> Filopodia Lamellipodia formation (dashed line)
41. (RAC1, RAC3, RAC2) -> (PAK3, PAK6, PAK7 (PAK5), PAK4, PAK1, PAK2)
42. (PAK3, PAK6, PAK7 (PAK5), PAK4, PAK1, PAK2) -| (MYLK, MYLK2)
43. (PAK3, PAK6, PAK7 (PAK5), PAK4, PAK1, PAK2) -> FA turnover (dashed line)
44. (PAK3, PAK6, PAK7 (PAK5), PAK4, PAK1, PAK2) -> MEK (SEPP1, MAP2K1, MAP2K3, MAP2K6, MAP2K2, MAP2K5)
45. (PAK3, PAK6, PAK7 (PAK5), PAK4, PAK1, PAK2) -> RAF (RAF1, BRAF, ARAF)
46. (MYLK, MYLK2) -> MYL6
47. MEK (SEPP1, MAP2K1, MAP2K3, MAP2K6, MAP2K2, MAP2K5) -> ERK (MAPK4, MAPK1, MAPK12, MAPK6, MAPK7)
48. MEK (SEPP1, MAP2K1, MAP2K3, MAP2K6, MAP2K2, MAP2K5) -| BAD
49. ERK (MAPK4, MAPK1, MAPK12, MAPK6, MAPK7) -> ELK1
50. ERK (MAPK4, MAPK1, MAPK12, MAPK6, MAPK7) -> BCL2
51. ELK1 -> DNA
52. ELK1 -> PIP3
53. PIP3 -> PDPK1
54. PIP3 -> (AKT2, AKT1, AKT3)
55. PIP3 -> ILK
56. PIP3 -> VAV1
57. PDPK1 -> (AKT2, AKT1, AKT3)
58. (AKT2, AKT1, AKT3) -| GSK3B
59. GSK3B -| CTNNB1
60. CTNNB1 -> DNA
61. ILK is linked to (PARVB, ZYX, VASP, VCL)
62. ILK is linked to PXN
63. ILK -> (AKT2, AKT1, AKT3)
64. VAV1 -> (RAC1, RAC3, RAC2)
65. BCL2 -> Cell Survival (dashed line)
66. RAF (RAF1, BRAF, ARAF) -> MEK (SEPP1, MAP2K1, MAP2K3, MAP2K6, MAP2K2, MAP2K5)
67. RAF (RAF1, BRAF, ARAF) -| BAD
68. RAPGEF1 -> (RAP1B, RAP1A)
69. (RAP1B, RAP1A) -> BRAF
70. BRAF -> MEK (SEPP1, MAP2K1, MAP2K3, MAP2K6, MAP2K2, MAP2K5)
71. (SHC3, SHC1) -> GRB2
72. GRB2 -> SOS1
73. SOS1 -> HRAS
74. HRAS -> RAF (RAF1, BRAF, ARAF)
75. (CAV1, CAV3, CAV2) -> FYN
76. FYN -> (PIK3R1, PIK3R4, PIK3R2, PIK3CA, PIK3CB, PIK3CD, PIK3CG, PIK3R5)
77. FYN -> BCAR1
78. FYN -> (SHC3, SHC1)
79. (PIK3R1, PIK3R4, PIK3R2, PIK3CA, PIK3CB, PIK3CD, PIK3CG, PIK3R5) -> PIP3
80. AKT2 -> Apoptosis (dashed line)
81. Apoptosis -> Cell Survival (dashed line)
82. PTEN -| PTK2
83. PTEN -| PIP3
84. CDC42 -> ACTG1 (dashed line)
85. CDC42 -> (PAK3, PAK6, PAK7 (PAK5), PAK4, PAK1, PAK2)
86. CDC42 -> RAC1 (dashed line)
87. RAC1 -> ACTG1 (dashed line)
88. RAC3 -> MAPK8 (dashed line)
89. Cytokine-cytokine receptor interactions (HGF, PDGFD, VEGFA, FIGF (VEGFD), EGF, VEGFB, IGF-I (IGF1), PGF, PDGFA, PDGFC, VEGFC, PDGFB) -> Receptor Tyrosine Kinases (PDGFRA, FGR, TNK2, C-MET, KDR, FLT1, ERBB2, TXK, TESK2, SRMS, PDGFRB, TNK1, HCK, BLK, IGF1R, STYK1, EGFR, PTK6)
90. Receptor Tyrosine Kinases (PDGFRA, FGR, TNK2, C-MET, KDR, FLT1, ERBB2, TXK, TESK2, SRMS, PDGFRB, TNK1, HCK, BLK, IGF1R, STYK1, EGFR, PTK6) -> PTK2
91. Receptor Tyrosine Kinases (PDGFRA, FGR, TNK2, C-MET, KDR, FLT1, ERBB2, TXK, TESK2, SRMS, PDGFRB, TNK1, HCK, BLK, IGF1R, STYK1, EGFR, PTK6) -> (SHC3, SHC1)
92. RAP1A -> MAPK9
93. (MAPK8, MAPK9) -> JUN
94. JUN -> DNA

Also drawn, without a connecting line: Integrin beta (ITGB6, ITGB8, ITGB1, ITGB7, ITGB5, ITGB2, ITGB4, INTB3 (ITGB3)); Integrin alpha (ITGAX, ITGA10, ITGAE, ITGA6, ITGA2, ITGA5, ITGAV, ITGA4, ITGA2B, ITGAL, ITGA9, ITGA8, ITGAD, ITGA3, ITGAM, PELO, ITGA7, ITGA11)

Members (187): PDGFRA, CAPN1, RAC1, LAMA1, COL1A1, MAPK4, COL11A1, VTN, HGF, SHC3, THBS3, PIK3R1, FGR, BRAF, ITGB6, ITGA10, COL4A4, THBS1, ILK, CCND2, THBS4, LAMA2, ITGAE, TNR, ITGB8, ROCK1, ITGA6, FYN, PPP1R12A, TNK2, VAV1, ELK1, PDGFD, VEGFA, MET, KDR, CRK, CTNNB1, ITGA2, RELN, COL5A1, ITGA5, MAPK8, PAK3, PARVB, ZYX, IBSP, SPP1, COL6A2, PTK2, JUN, PAK6, ITGAV, ITGB1, LAMA5, ITGA4, RAF1, PAK5, ITGA2B, MAP2K1, LAMB1, VEGFD, FLT1, PDPK1, ERBB2, EGF, CAV1, MYLK, CAV3, MAPK1, CHAD, BCL2, COMP, TNC, LAMC3, MAP2K3, ARAF, SHC1, LAMB2, ITGAL, PIK3R4, CDC42, RAP1B, PTEN, LAMA3, ACTB, GRB2, ITGA9, COL4A2, PAK4, CCND1, TXK, RAC3, TESK2, SRMS, COL1A2, MAPK9, ITGA8, VEGFB, AKT2, COL5A3, PDGFRB, VASP, SOS1, LAMA4, ARHGAP5, COL2A1, LAMB3, RAP1A, TNK1, COL5A2, DOCK1, ITGB7, COL4A6, PIK3R2, THBS2, ITGAD, HCK, IGF1, FLNA, COL11A2, GSK3B, BLK, LAMC1, FN1, MAPK12, LAMC2, PGF, ITGA3, PIK3CA, TNN, BIRC3, CCND3, BIRC2, AKT1, TNXB, MAPK6, RHOB, PAK1, PXN, PIP5K1C, MAP2K6, ITGAM, BAD, PELO, MAP2K2, IGF1R, MAPK7, ACTN1, SRC, ACTG1, HRAS, ITGA7, PDGFA, BCAR1, VCL, CAV2, PIK3CB, ITGB5, AKT3, STYK1, TLN1, ITGB2, ROCK2, RAC2, PIK3CD, PIK3CG, PDGFC, VWF, ITGA11, ITGB4, COL3A1, RAPGEF1, ITGB3, EGFR, VEGFC, PAK2, DIAPH1, PIK3R5, PTK6, RHOA, FARP2, MYLK2, PDGFB, MAP2K5, MYL6, COL4A1

Diagram labels: Actin Polymerization; Regulation of; actin cytoskeleton; Wnt Signaling; Cell Proliferation; Phosphatidylinositiol; signaling system; Cell Cycle
Notes on components:
- MAPK4: MAPK4; mitogen-activated protein kinase 4 [EC:2.7.1.-]
- SHC3: SHC3; neuronal Sh
- ILK: ILK; integrin-linked kinase [EC:2.7.1.-]
- FYN: FYN; FYN oncogene related to SRC FGR YES [EC:2.7.1.112]
- PTK2: PTK2; PTK2 protein tyrosine kinase 2 [EC:2.7.1.112
- RAF1: RAF1; v-raf-1 murine leukemia viral oncogene homolog 1 [EC:2.7.1.-]
- SEPP1: SEPP1; selenoprotein P plasma
- MAP2K1: MAP2K1; mitogen-activated protein kinase kinase 1 [EC:2.7.1.-]
- CAV1: CAV1; caveolin 1 caveolae protein 22kD
- CAV3: CAV3; caveolin 3
- MAPK1: MAPK1; mitogen-activated protein kinase 1 [EC:2.7.1.-]
- BRAF: BRAF; v-raf murine sarcoma viral oncogene homolog B1 [EC:2.7.1.-]
- MAP2K3: MAP2K3; mitogen-activated protein kinase kinase 3 [EC:2.7.1.-]
- ARAF: ARAF1; v-raf murine sarcoma 3611 viral oncogene homolog 1 [EC:2.7.1.-]
- SHC1: SHC1; SHC (Src homology 2 domain containing) transforming protein 1
- RAP1B: RAP1B; RAP1B member of RAS oncogene family
- GRB2: GRB2; growth factor receptor-bound protein 2
- VASP: VASP; vasodilator-stimulated phosphoprotein
- SOS1: SOS1; son of sevenless homolog 1 (Drosophila)
- RAP1A: RAP1A; RAP1A member of RAS oncogene family
- DOCK1: DOCK1; dedicator of cyto-kinesis
- MAPK12: MAPK12; mitogen-activated protein kinase 12 [EC:2.7.1.-]
- MAPK6: MAPK6; mitogen-activated protein kinase 6 [EC:2.7.1.-]
- MAP2K6: MAP2K6; mitogen-activated protein kinase kinase 6 [EC:2.7.1.-
- MAP2K2: MAP2K2; mitogen-activated protein kinase kinase 2 [EC:2.7.1.-]
- MAPK7: MAPK7; mitogen-activated protein kinase 7 [EC:2.7.1.-
- SRC: SRC; v-src sarcoma (Schmidt-Ruppin A-2) viral oncogene homolog (avian) [EC:2.7.1.112]
- VCL: VCL; vinculin
- CAV2: CAV2; caveolin 2
- MAP2K5: MAP2K5; mitogen-activated protein kinase kinase 5 [EC:2.7.1.-]
References:
- Nicholson KM et al. (2002) The protein kinase B/Akt signalling pathway in human malignancy. Cell Signal. PMID 11882383
- Stupack DG et al. (2002) Get a ligand, get a life: integrins, signaling and cell survival. J Cell Sci. PMID 12235283
- Turner CE (2000) Paxillin and focal adhesion signalling. Nat Cell Biol. PMID 11146675
- Vanhaesebroeck B et al. (2000) The PI3K-PDK1 connection: more than just a road to PKB. Biochem J. PMID 10698680
- Berman AE et al. (2003) Integrins: structure and signaling. Biochemistry (Mosc). PMID 14756624
- Schlaepfer DD et al. (2004) Multiple connections link FAK to cell motility and invasion. Curr Opin Genet Dev. PMID 15108811
- Schmitz AA et al. (2000) Rho GTPases: signaling, migration, and invasion. Exp Cell Res. PMID 11082269
- Oloumi A et al. (2004) Regulation of E-cadherin expression and beta-catenin/Tcf transcriptional activity by the integrin-linked kinase. Biochim Biophys Acta. PMID 15053919
- Burridge K et al. (2004) Rho and Rac take center stage. Cell. PMID 14744429
- Mitra SK et al. (2005) Focal adhesion kinase: in command and control of cell motility. Nat Rev Mol Cell Biol. PMID 15688067
- Petit V et al. (2000) Focal adhesions: structure and dynamics. Biol Cell. PMID 11229600
- Guo W et al. (2004) Integrin signalling during tumour progression. Nat Rev Mol Cell Biol. PMID 15459662
- Danen EH et al. (2001) Fibronectin, integrins, and growth control. J Cell Physiol. PMID 11573199
- Comoglio PM et al. (2003) Interactions between growth factor receptors and adhesion molecules: breaking the rules. Curr Opin Cell Biol. PMID 14519391
- Parsons JT (2003) Focal adhesion kinase: the first ten years. J Cell Sci. PMID 12640026
- Lee JW et al. (2004) Mitogenic signal transduction by integrin- and growth factor receptor-mediated pathways. Mol Cells. PMID 15179030
- Hlobilkovأƒآ، A et al. (2003) The mechanism of action of the tumour suppressor gene PTEN. Biomed Pap Med Fac Univ Palacky Olomouc Czech Repub. PMID 15034601